1,1,1-trichloro-2-(4-hydroxyphenyl)-2-(4-methoxyphenyl)ethane
Mus musculus, Comparative Toxicogenomics Database, MeSH C495657

1,1,1-trichloro-2-(4-hydroxyphenyl)-2-(4-methoxyphenyl)ethane results in decreased expression of mRNA:
- Cyp11a1, Cyp17a1, Cyp19a1 (PMID 20840852)

1,1,1-trichloro-2-(4-hydroxyphenyl)-2-(4-methoxyphenyl)ethane results in increased expression of mRNA:
- Cyp3a41a (PMID 21252393)

Interactions in context:
- ESR1 protein affects the susceptibility to [1,1,1-trichloro-2-(4-hydroxyphenyl)-2-(4-methoxyphenyl)ethane affects the expression of AHR mRNA] (PMID 21252393)
- ESR1 protein results in increased susceptibility to 1,1,1-trichloro-2-(4-hydroxyphenyl)-2-(4-methoxyphenyl)ethane (PMID 21252393)
